Curated chemical-gene interactions, Comparative Toxicogenomics Database
Organism: Mus musculus

The compound results in increased expression of mRNA:
- Abcb11, Abcb1a, Abcc2, Cyp3a11, Slco1a4 (PMID 15456840)
- Abcc3, Nr1i2 (PMID 14570758)
- Junb, Mdm2 (PMID 12605714)

The compound results in increased expression of protein:
- Cfd, Fabp4, Lpl (PMID 26018136)
- Gclc, Gclm (PMID 16840778)
- Sumo1 (PMID 14500579)

The compound results in decreased expression of mRNA:
- Myc, Trp53 (PMID 12605714)
- Lpar3 (PMID 16815476)

The compound results in increased activity of protein:
- Nr1i2 (PMID 15456840)

Interactions in context:
- the compound inhibits the reaction [butylparaben results in increased expression of ADIPOQ mRNA] (PMID 22956630)
- the compound inhibits the reaction [Dexamethasone promotes the reaction [Tetrachlorodibenzodioxin binds to AHR protein]] (PMID 18086832)
- the compound inhibits the reaction [Dexamethasone results in increased expression of AHR mRNA] (PMID 18086832)
- the compound inhibits the reaction [Progesterone results in decreased expression of ATP2A1 mRNA] (PMID 27264040)
- the compound inhibits the reaction [Dexamethasone results in decreased phosphorylation of BAD protein] (PMID 16644695)
- the compound inhibits the reaction [Dexamethasone results in increased expression of BAD mRNA] (PMID 16644695)
- the compound inhibits the reaction [Dexamethasone results in decreased expression of BCL2 mRNA] (PMID 16644695)
- the compound inhibits the reaction [Dexamethasone results in decreased expression of BCL2 protein] (PMID 16644695)
- the compound inhibits the reaction [bisphenol A results in decreased expression of CALM2 mRNA] (PMID 31566189)
- the compound inhibits the reaction [octylphenol results in decreased expression of CALM2 mRNA] (PMID 31566189)
- the compound inhibits the reaction [Progesterone results in decreased expression of CALM2 mRNA] (PMID 27264040, 31566189)
- the compound inhibits the reaction [Dexamethasone results in increased activity of CASP3 protein] (PMID 16644695)
- the compound inhibits the reaction [Nevirapine results in increased cleavage of CASP3 protein] (PMID 38636494)
- the compound inhibits the reaction [Dexamethasone results in increased expression of CD36 mRNA] (PMID 35589016)
- the compound inhibits the reaction [Dexamethasone results in increased expression of CD36 protein] (PMID 35589016)
- the compound inhibits the reaction [bisphenol A results in increased expression of CEBPA mRNA] (PMID 27145005)
- the compound inhibits the reaction [butylparaben results in increased expression of CEBPA mRNA] (PMID 22956630)
- the compound inhibits the reaction [Progesterone results in increased phosphorylation of CHEK1 protein] (PMID 22403396)
- the compound inhibits the reaction [Halothane results in increased expression of CXCL1 mRNA] (PMID 22157104)
- the compound inhibits the reaction [Progesterone promotes the reaction [Halothane results in increased expression of CXCL1 mRNA]] (PMID 21501669)
- the compound inhibits the reaction [Progesterone results in increased expression of CXCL1 mRNA] (PMID 22157104)
- the compound inhibits the reaction [Dexamethasone results in decreased expression of CXCL15 protein] (PMID 12504806)
- the compound inhibits the reaction [Halothane results in increased expression of CXCL2 mRNA] (PMID 22157104)
- the compound inhibits the reaction [Progesterone promotes the reaction [Halothane results in increased expression of CXCL2 mRNA]] (PMID 21501669)
- the compound inhibits the reaction [Dexamethasone promotes the reaction [Tetrachlorodibenzodioxin results in increased activity of CYP1A1 protein]] (PMID 17690134)
- the compound inhibits the reaction [Corticosterone results in increased expression of DKK1 protein] (PMID 21304589)
- the compound inhibits the reaction [Progesterone inhibits the reaction [bisphenol A results in increased expression of EGR1 mRNA]] (PMID 25461906)
- the compound inhibits the reaction [Progesterone inhibits the reaction [Estradiol results in increased expression of EGR1 mRNA]] (PMID 25461906)
- the compound inhibits the reaction [Progesterone results in increased expression of ENG mRNA] (PMID 20431248)
- the compound inhibits the reaction [bisphenol A results in increased expression of FABP4 mRNA] (PMID 27145005)
- the compound inhibits the reaction [Dexamethasone results in increased expression of FGF21 mRNA] (PMID 28088388)
- the compound inhibits the reaction [bisphenol A results in decreased expression of GATA4 mRNA] (PMID 31566189)
- the compound inhibits the reaction [octylphenol results in decreased expression of GATA4 mRNA] (PMID 31566189)
- the compound inhibits the reaction [Progesterone results in decreased expression of GATA4 mRNA] (PMID 27264040, 31566189)
- Acetaminophen promotes the reaction [the compound results in increased activity of [GCLC protein binds to GCLM protein]] (PMID 16840778)
- the compound results in increased activity of [GCLC protein binds to GCLM protein] (PMID 16840778)
- [the compound co-treated with 1-Naphthylisothiocyanate] results in decreased expression of GPT protein (PMID 27374722)
- the compound inhibits the reaction [Nevirapine results in increased secretion of and results in increased activity of GPT protein] (PMID 38636494)
- the compound inhibits the reaction [Dexamethasone results in increased expression of HDAC7 mRNA] (PMID 29902490)
- the compound inhibits the reaction [Dexamethasone results in decreased expression of HES1 mRNA] (PMID 29222744)
- the compound inhibits the reaction [Corticosterone promotes the reaction [[trimethyltin chloride results in increased abundance of trimethyltin] which results in increased expression of HSD11B1 mRNA]] (PMID 30993381)
- the compound inhibits the reaction [Dexamethasone results in decreased activity of HSF1 protein] (PMID 14673132)
- the compound inhibits the reaction [Halothane results in increased expression of ICAM1 mRNA] (PMID 22157104)
- the compound inhibits the reaction [Progesterone promotes the reaction [Halothane results in increased expression of ICAM1 mRNA]] (PMID 21501669)
- the compound inhibits the reaction [Dexamethasone results in decreased expression of IFNG protein] (PMID 12504806)
- [Nadolol co-treated with the compound] promotes the reaction [methyldithiocarbamate promotes the reaction [Lipopolysaccharides results in increased secretion of IL10 protein]] (PMID 16321413)
- [Nadolol co-treated with the compound] inhibits the reaction [methyldithiocarbamate inhibits the reaction [Lipopolysaccharides results in increased secretion of IL12B protein]] (PMID 16321413)
- the compound inhibits the reaction [Progesterone promotes the reaction [Halothane results in increased expression of IL17A protein]] (PMID 21501669)
- [Fulvestrant co-treated with the compound] inhibits the reaction [[Progesterone co-treated with Estrogens] inhibits the reaction [Lipopolysaccharides results in increased expression of IL18 mRNA]] (PMID 17850464)
- the compound inhibits the reaction [Ethanol results in decreased expression of IL1B mRNA] (PMID 7473187)
- the compound inhibits the reaction [Progesterone promotes the reaction [Halothane results in increased expression of IL1B mRNA]] (PMID 21501669)
- the compound inhibits the reaction [Ethanol results in decreased expression of IL2 mRNA] (PMID 7473187)
- the compound inhibits the reaction [Ethanol results in decreased expression of IL4 mRNA] (PMID 7473187)
- the compound inhibits the reaction [Dexamethasone results in decreased expression of IL5 protein] (PMID 12504806)
- the compound inhibits the reaction [ciglitazone inhibits the reaction [Lipopolysaccharides results in increased expression of IL6 mRNA]] (PMID 15684043)
- the compound inhibits the reaction [Dexamethasone inhibits the reaction [Lipopolysaccharides results in increased expression of IL6 mRNA]] (PMID 15684043)
- the compound inhibits the reaction [Progesterone promotes the reaction [Halothane results in increased expression of IL6 mRNA]] (PMID 21501669)
- the compound inhibits the reaction [Rosiglitazone inhibits the reaction [Lipopolysaccharides results in increased expression of IL6 mRNA]] (PMID 15684043)
- the compound inhibits the reaction [Corticosterone results in decreased expression of KDR protein] (PMID 21647420)
- the compound inhibits the reaction [Progesterone results in increased expression of LPAR3 mRNA] (PMID 16815476)
- the compound inhibits the reaction [bisphenol A results in decreased expression of LY6E mRNA] (PMID 31566189)
- the compound inhibits the reaction [octylphenol results in decreased expression of LY6E mRNA] (PMID 31566189)
- the compound inhibits the reaction [Progesterone results in decreased expression of LY6E mRNA] (PMID 27264040, 31566189)
- the compound results in increased phosphorylation of and results in increased activity of MAPK1 protein (PMID 20535544)
- the compound results in increased phosphorylation of and results in increased activity of MAPK3 protein (PMID 20535544)
- the compound inhibits the reaction [Dexamethasone results in increased expression of MGMT mRNA] (PMID 20308330)
- the compound inhibits the reaction [Progesterone results in decreased expression of MMP3 mRNA] (PMID 27264040)
- the compound inhibits the reaction [[Dexamethasone co-treated with Doxorubicin] results in increased expression of MYH7 mRNA] (PMID 19596060)
- the compound inhibits the reaction [Dexamethasone inhibits the reaction [Verapamil results in decreased expression of MYH7 mRNA]] (PMID 19596060)
- the compound inhibits the reaction [[Dexamethasone co-treated with Doxorubicin] results in increased expression of MYL2 mRNA] (PMID 19596060)
- the compound inhibits the reaction [Dexamethasone inhibits the reaction [[Verapamil co-treated with Doxorubicin] results in decreased expression of MYL2 mRNA]] (PMID 19596060)
- the compound inhibits the reaction [bisphenol A results in decreased expression of MYLK3 mRNA] (PMID 31566189)
- the compound inhibits the reaction [octylphenol results in decreased expression of MYLK3 mRNA] (PMID 31566189)
- the compound inhibits the reaction [Progesterone results in decreased expression of MYLK3 mRNA] (PMID 27264040, 31566189)
- the compound inhibits the reaction [[Dexamethasone co-treated with Doxorubicin] results in increased expression of NPPA mRNA] (PMID 19596060)
- the compound binds to and results in decreased activity of NR3C1 protein (PMID 15249158, 15829718, 17509631)
- the compound binds to and results in increased activity of NR3C1 protein (PMID 17509631)
- the compound inhibits the reaction [Corticosterone results in decreased expression of NR3C1 protein] (PMID 21647420)
- the compound inhibits the reaction [Corticosterone results in increased activity of NR3C1 protein] (PMID 15249158)
- the compound inhibits the reaction [Dexamethasone results in increased cleavage of PARP1 protein] (PMID 16644695)
- the compound inhibits the reaction [Dexamethasone inhibits the reaction [Clofibrate results in increased expression of PCK1 mRNA]] (PMID 9518257)
- the compound inhibits the reaction [Dexamethasone inhibits the reaction [Rosiglitazone results in increased expression of PCK1 mRNA]] (PMID 9518257)
- the compound inhibits the reaction [Corticosterone results in increased expression of PDE2A protein] (PMID 22850435)
- the compound binds to and results in decreased activity of PGR protein (PMID 15509668)
- the compound inhibits the reaction [bisphenol A results in increased expression of PGR protein] (PMID 31566189)
- the compound inhibits the reaction [octylphenol results in increased expression of PGR protein] (PMID 31566189)
- the compound inhibits the reaction [Progesterone results in increased expression of PGR mRNA] (PMID 27264040, 31566189)
- the compound inhibits the reaction [Progesterone results in increased expression of PGR protein] (PMID 31566189)
- the compound inhibits the reaction [bisphenol A results in increased expression of PPARG mRNA] (PMID 27145005)
- the compound inhibits the reaction [butylparaben results in increased expression of PPARG mRNA] (PMID 22956630)
- the compound binds to and results in decreased activity of PRKCA protein (PMID 16581232)
- the compound inhibits the reaction [bisphenol A results in decreased expression of RBP4 mRNA] (PMID 31566189)
- the compound inhibits the reaction [octylphenol results in decreased expression of RBP4 mRNA] (PMID 31566189)
- the compound inhibits the reaction [Progesterone results in decreased expression of RBP4 mRNA] (PMID 27264040, 31566189)
- 7-hydroxystaurosporine promotes the reaction [the compound inhibits the reaction [Progesterone results in increased expression of RRM2 protein]] (PMID 22403396)
- the compound inhibits the reaction [Progesterone results in increased expression of RRM2 mRNA] (PMID 22403396)
- the compound inhibits the reaction [Progesterone results in increased expression of RRM2 protein] (PMID 22403396)
- the compound inhibits the reaction [bisphenol A results in decreased expression of RYR2 mRNA] (PMID 31566189)
- the compound inhibits the reaction [octylphenol results in decreased expression of RYR2 mRNA] (PMID 31566189)
- the compound inhibits the reaction [Progesterone results in decreased expression of RYR2 mRNA] (PMID 27264040, 31566189)
- the compound inhibits the reaction [bisphenol A results in increased expression of S100G mRNA] (PMID 15509668)
- the compound inhibits the reaction [bisphenol A results in increased expression of S100G protein] (PMID 15509668)
- the compound inhibits the reaction [Estradiol results in increased expression of S100G mRNA] (PMID 15509668)
- the compound inhibits the reaction [nonylphenol results in increased expression of S100G mRNA] (PMID 15509668)
- the compound inhibits the reaction [nonylphenol results in increased expression of S100G protein] (PMID 15509668)
- the compound inhibits the reaction [octylphenol results in increased expression of S100G mRNA] (PMID 15509668)
- the compound inhibits the reaction [octylphenol results in increased expression of S100G protein] (PMID 15509668)
- the compound inhibits the reaction [Progesterone results in decreased expression of S100G mRNA] (PMID 27264040)
- the compound inhibits the reaction [Dexamethasone results in increased expression of SGK1 mRNA] (PMID 29222744)
- the compound inhibits the reaction [Progesterone results in increased expression of SLC2A1 protein] (PMID 18948400)
- the compound inhibits the reaction [Dexamethasone results in decreased expression of STAR mRNA] (PMID 29902490)
- the compound inhibits the reaction [Dexamethasone results in increased expression of TAT mRNA] (PMID 29222744, 35589016)
- the compound inhibits the reaction [bisphenol A results in decreased expression of TBX20 mRNA] (PMID 31566189)
- the compound inhibits the reaction [octylphenol results in decreased expression of TBX20 mRNA] (PMID 31566189)
- the compound inhibits the reaction [Progesterone results in decreased expression of TBX20 mRNA] (PMID 31566189)
- the compound inhibits the reaction [Dexamethasone results in decreased expression of TNF protein] (PMID 12504806)
- the compound inhibits the reaction [Halothane results in increased expression of TNF mRNA] (PMID 22157104)
- the compound inhibits the reaction [Progesterone promotes the reaction [Halothane results in increased expression of TNF mRNA]] (PMID 21501669)
- the compound inhibits the reaction [bisphenol A results in decreased expression of TNNI3 mRNA] (PMID 31566189)
- the compound inhibits the reaction [octylphenol results in decreased expression of TNNI3 mRNA] (PMID 31566189)
- the compound inhibits the reaction [Progesterone results in decreased expression of TNNI3 mRNA] (PMID 31566189)
- the compound inhibits the reaction [bisphenol A results in decreased expression of TRPV2 mRNA] (PMID 31566189)
- the compound inhibits the reaction [bisphenol A results in decreased expression of TRPV2 protein] (PMID 31566189)
- the compound inhibits the reaction [octylphenol results in decreased expression of TRPV2 mRNA] (PMID 31566189)
- the compound inhibits the reaction [octylphenol results in decreased expression of TRPV2 protein] (PMID 31566189)
- the compound inhibits the reaction [Progesterone results in decreased expression of TRPV2 mRNA] (PMID 27264040, 31566189)
- the compound inhibits the reaction [Progesterone results in decreased expression of TRPV2 protein] (PMID 27264040, 31566189)
- the compound inhibits the reaction [Hydrocortisone results in increased expression of TSC22D3 mRNA] (PMID 26647222)
- the compound inhibits the reaction [RU24858 inhibits the reaction [Lipopolysaccharides results in increased expression of ZFP36 mRNA]] (PMID 15710351)

Effects on cell and tissue processes:
- the compound inhibits the reaction [Nevirapine results in increased activation of cysteine-type endopeptidase activity involved in apoptotic process], in Lymph Nodes, Thymus Gland, Spleen (PMID 38636494)
- the compound inhibits the reaction [Dexamethasone results in increased apoptotic process], in Thymus Gland, T-Lymphocytes, Cell Line, Transformed (PMID 8660802)
- the compound inhibits the reaction [Morphine results in increased apoptotic process], in Thymus Gland, Lymphocytes (PMID 8392561)
- the compound inhibits the reaction [[Dexamethasone co-treated with Ibuprofen] results in increased cell death], in Jejunum (PMID 29222744)
- the compound inhibits the reaction [Glucocorticoids results in increased cell death], in Fibroblasts, Cell Line (PMID 2936615)
- the compound inhibits the reaction [Glucocorticoids results in increased cell death], in Thymus Gland, Cell Line, Tumor (PMID 2936615)
- 2-(2-amino-3-methoxyphenyl)-4H-1-benzopyran-4-one inhibits the reaction [the compound results in increased cell population proliferation], in Mammary Glands, Animal, Tumor Cells, Cultured (PMID 20535544)
- the compound inhibits the reaction [Corticosterone results in decreased cell population proliferation], in Hippocampus, Cell Line (PMID 22850435)
- the compound inhibits the reaction [Glucocorticoids results in decreased cell population proliferation], in Fibroblasts, Cell Line (PMID 2936615)
- the compound inhibits the reaction [Medroxyprogesterone Acetate results in increased cell population proliferation], in Mammary Glands, Animal, Tumor Cells, Cultured (PMID 20535544)
- the compound inhibits the reaction [Testosterone results in increased cell population proliferation], in Mammary Glands, Animal, Cell Line, Tumor (PMID 2936615)
- the compound results in decreased cell population proliferation, in Mammary Glands, Animal, Tumor Cells, Cultured (PMID 20535544)
- the compound results in increased cell population proliferation, in Mammary Glands, Animal, Tumor Cells, Cultured (PMID 20535544)
- Tamoxifen inhibits the reaction [the compound results in increased cell population proliferation], in Mammary Glands, Animal, Tumor Cells, Cultured (PMID 20535544)
- the compound inhibits the reaction [[bisphenol A affects cellular calcium ion homeostasis] which results in decreased abundance of Calcium], in Myocytes, Cardiac, Cells, Cultured (PMID 31566189)
- the compound inhibits the reaction [[octylphenol affects cellular calcium ion homeostasis] which results in decreased abundance of Calcium], in Myocytes, Cardiac, Cells, Cultured (PMID 31566189)
- the compound inhibits the reaction [[Progesterone affects cellular calcium ion homeostasis] which results in decreased abundance of Calcium], in Myocytes, Cardiac, Cells, Cultured (PMID 31566189)
- [the compound co-treated with 1-Naphthylisothiocyanate] affects cholesterol biosynthetic process, in Plasma (PMID 27374722)
- the compound results in decreased embryonic morphogenesis, in Embryoid Bodies, Cells, Cultured (PMID 26385866)
- the compound inhibits the reaction [[Dexamethasone affects fatty acid transport] results in increased uptake of [Oleic Acid co-treated with Palmitic Acid]], in Hepatocytes, Cells, Cultured (PMID 35589016)
- the compound inhibits the reaction [[Dexamethasone affects fatty acid transport] which results in increased uptake of 4,4-difluoro-5,7-dimethyl-4-bora-3a,4a-diaza-s-indacene-3-hexadecanoic acid], in Hepatocytes, Cells, Cultured (PMID 35589016)
- the compound inhibits the reaction [Dexamethasone results in increased lipid droplet formation], in Hepatocytes, Cells, Cultured (PMID 35589016)
- the compound inhibits the reaction [Dexamethasone results in increased lipid droplet formation], in Liver (PMID 35589016)
- the compound results in increased MAPK cascade, in Mammary Glands, Animal, Tumor Cells, Cultured (PMID 20535544)
- the compound results in increased negative regulation of cell population proliferation, in Embryoid Bodies, Cells, Cultured (PMID 26385866)
- the compound inhibits the reaction [Dexamethasone inhibits the reaction [lipopolysaccharide, E coli O55-B5 results in increased nitric oxide biosynthetic process]], in RAW 264.7 Cells (PMID 23373965)
- the compound inhibits the reaction [Nevirapine results in increased positive regulation of cysteine-type endopeptidase activity involved in apoptotic process], in Lymph Nodes, Thymus Gland, Spleen (PMID 38636494)
- the compound inhibits the reaction [Vitamin A results in increased positive regulation of retinoic acid receptor signaling pathway], in Embryo, Mammalian, Fibroblasts, Cell Line (PMID 26820057)
- the compound inhibits the reaction [Ultroser G affects regulation of cell population proliferation], in Embryo, Mammalian, Fibroblasts (PMID 2615355)
- the compound inhibits the reaction [Progesterone affects regulation of cytosolic calcium ion concentration], in Embryonic Stem Cells (PMID 27264040)
- the compound inhibits the reaction [Ultroser G affects regulation of prostaglandin biosynthetic process], in Embryo, Mammalian, Fibroblasts (PMID 2615355)
- the compound inhibits the reaction [Dexamethasone results in decreased testosterone biosynthetic process], in Leydig Cells, Cell Line, Tumor (PMID 29902490)
- the compound inhibits the reaction [[Dexamethasone affects triglyceride metabolic process] which results in increased abundance of Triglycerides], in Liver (PMID 35589016)

Compound: Mifepristone (MeSH D015735)
